MNXR204181: reaction in the MetaNetX namespace

Reaction: Alginic acid, polymer of (LGulA)3 (ManA)3 [side 1] = Alginic acid, polymer of (LGulA)3 (ManA)3 [side 2]
Mass and charge balanced. Transport between compartments.
Compounds:
- Alginic acid, polymer of (LGulA)3 (ManA)3 (MNXM1560557; vmhM:algin), C21H28O5, charge 0, SMILES C[C@]12CCC(=O)C=C1CCC1C2C(O)C[C@@]2(C=O)C1CC[C@@H]2C(=O)CO

The same reaction in each source database:
- VMH ALGINtex: Alginic acid, polymer of (LGulA)3 (ManA)3 [extracellular] => Alginic acid, polymer of (LGulA)3 (ManA)3 [periplasm]
